A KEGG ortholog group

[Pathways]
* Spliceosome (map03040)

[Diseases]
* Neurodevelopmental disorder with hypotonia, craniofacial abnormalities, and seizures (H03019)

[Functional classification]
* KEGG Orthology (KO) > Brite Hierarchies > Protein families: genetic information processing > Spliceosome
* Spliceosome > Complex B > Other components > RES complex
* Spliceosome > Complex C > Other components > RES complex

The ortholog described above: smad nuclear-interacting protein 1
KEGG ortholog K13108
Symbol: SNIP1

[Genes in model organisms]
* Homo sapiens (human): SNIP1
* Mus musculus (house mouse): Snip1
* Drosophila melanogaster (fruit fly): CG17168
* Caenorhabditis elegans (nematode): pmlr-1
* Saccharomyces cerevisiae (budding yeast): PML1
* Arabidopsis thaliana (thale cress): DDL
* Rattus norvegicus (rat): Snip1
* Danio rerio (zebrafish): snip1
* Oryza sativa japonica (Japanese rice): 4339499

[References]
* Yu B et al. The FHA domain proteins DAWDLE in Arabidopsis and SNIP1 in humans act in small RNA biogenesis. Proc Natl Acad Sci U S A 105:10073-8 (2008) doi:10.1073/pnas.0804218105
* Dziembowski A et al. Proteomic analysis identifies a new complex required for nuclear pre-mRNA retention and splicing. EMBO J 23:4847-56 (2004) doi:10.1038/sj.emboj.7600482
